Pathway: gluconeogenesis
Organism: Bacillus licheniformis (strain ATCC 14580 / DSM 13 / JCM 2505 / CCUG 7422 / NBRC 12200 / NCIMB 9375 / NCTC 10341 / NRRL NRS-1264 / Gibson 46)

Class: Carbohydrate biosynthesis

Member: Phosphoenolpyruvate carboxykinase (ATP), gene pckA (BLi03197), UniProt Q65FV7, EC 4.1.1.49
  oxaloacetate + ATP = phosphoenolpyruvate + ADP + CO2 [RHEA:18617]
  Cofactors: Mn(2+)
  Location: Cytoplasm
  Evidence for the pathway: by sequence model
Member: Glucose-6-phosphate isomerase, gene pgi (BLi03314), UniProt Q65FL6, EC 5.3.1.9
  alpha-D-glucose 6-phosphate = beta-D-fructose 6-phosphate [RHEA:11816]
  Location: Cytoplasm
  Function: Catalyzes the reversible isomerization of glucose-6-phosphate to fructose-6-phosphate.
  Evidence for the pathway: by sequence model
Member: Triosephosphate isomerase, gene tpiA (BLi03663), UniProt Q65EN0, EC 5.3.1.1
  D-glyceraldehyde 3-phosphate = dihydroxyacetone phosphate [RHEA:18585]
  Location: Cytoplasm
  Function: Involved in the gluconeogenesis. Catalyzes stereospecifically the conversion of dihydroxyacetone phosphate (DHAP) to D-glyceraldehyde-3-phosphate (G3P).
  Evidence for the pathway: by sequence model
